MNXR103325: Pentadecanoate exchange

Reaction: pentadecanoate [side 1] = pentadecanoate [side 2]
Mass and charge balanced. Transport between compartments.

The same reaction in each source database:
- BiGG EX_ptdca_e (Pentadecanoate exchange): Pentadecanoate  C150  C15H29O2 [model boundary] = Pentadecanoate  C150  C15H29O2 [extracellular]
- BiGG PTDCAt (Fatty acid transport via diffusion): Pentadecanoate  C150  C15H29O2 [cytosol] = Pentadecanoate  C150  C15H29O2 [extracellular]
- VMH HMR_9790: pentadecanoate [lysosome] => pentadecanoate [cytosol]
- VMH PTDCAt: pentadecanoate [extracellular] => pentadecanoate [cytosol]
